Reaction: Na(+) (MNXM27) [side 1] + butanoate (MNXM458) [side 1] = Na(+) (MNXM27) [side 2] + butanoate (MNXM458) [side 2]
Mass and charge balanced. Transport between compartments.

The same reaction in each source database:
- BiGG: Butyrate (n-C4:0) [cytosol] + Sodium [cytosol] = Butyrate (n-C4:0) [extracellular] + Sodium [extracellular]
- BiGG: Butyrate (n-C4:0) [cytosol] + Sodium [cytosol] = Butyrate (n-C4:0) [periplasm] + Sodium [periplasm]
- Rhea: butanoate(out) + Na(+)(out) = butanoate(in) + Na(+)(in)
- VMH: Sodium [extracellular] + Butyrate [extracellular] => Sodium [cytosol] + Butyrate [cytosol]

Names: Butyrate Transport by Smct1; Butyrate transport via sodium symport (periplasm)

Source identifiers: BiGG BUTSMCT1, BiGG BUTt4pp, Rhea 75803, VMH BUTSMCT1
MetaNetX MNXR96354
